glycolysis II (from fructose 6-phosphate)

Organism: Escherichia coli K-12 MG1655
Source: EcoCyc 27.1

Reaction steps:
1. fructose 1,6-bisphosphate + H2O => β-D-fructofuranose 6-phosphate + phosphate (EC 3.1.3.11; F16BDEPHOS-RXN; location: periplasmic space (sensu Gram-negative Bacteria), cytosol)
   enzyme: fructose-1,6-bisphosphatase, encoded by glpX (b3925); cofactors: Mn2+; activated by phosphoenolpyruvate; inhibited by phosphate (competitive), Li+, ADP; Km fructose 1,6-bisphosphate 70 µM, fructose 1,6-bisphosphate 35 µM; kcat fructose 1,6-bisphosphate 5.7 /s; evidence: experimental, PMID 10986273, 19073594. Note: Substrate binding shows positive cooperativity, with a Hill coefficient of ~2.0 [PMID 19073594].  In contrast to [PMID 10986273], [PMID 19073594] saw no effect of AMP, ADP, PEP, and glycerol 3-phosphate on enzymatic activity.  The enzyme had low activity toward glucose 1,6-bisphosphate. Non-substrates included ribulose 1,5-bisphosphate, fructose 2,6-bisphosphate, and fructose 1-phosphate. Of several divalent ions tested, only Mn2+ served as cofactor. Activity was stimulated 20% by 20 mM KCl [PMID 19073594].
   enzyme: fructose-1,6-bisphosphatase, encoded by yggF (b2930); cofactors: Mn2+; activated by L-dithiothreitol; inhibited by potassium chloride, Li+, ATP, phosphate; Km fructose 1,6-bisphosphate 100 µM; kcat fructose 1,6-bisphosphate 2.5 /s; evidence: experimental, PMID 19073594. Note: Substrate binding shows positive cooperativity, with a Hill coefficient of ~2.0 [PMID 19073594].  The enzyme had low activity toward glucose 1,6-bisphosphate. Non-substrates included ribulose 1,5-bisphosphate, fructose 2,6-bisphosphate, and fructose 1-phosphate. Of several divalent ions tested, only Mn2+ served as cofactor [PMID 19073594].  Addition of 1 mM dithiothreitol increased the activity 40-50%, whereas 1 mM ATP reduced the activity by 40%. Addition of 1 mM AMP, ADP, PEP, and glycerol 3-phosphate had no significant effect on activity [PMID 19073594].
   enzyme: fructose 1,6-bisphosphatase, encoded by ybhA (b0766); cofactors: Mg2+; Km fructose 1,6-bisphosphate 2400 µM; kcat fructose 1,6-bisphosphate 5.3 /s; evidence: experimental, PMID 16990279, 16889420. Note: The phosphatase and phosphotransferase activities of YbhA toward different sugars and sugar phosphates were demonstrated using enzyme assays and metabolic profiling by capillary electrophoresis-mass spectrometry (CE-MS). Relative to its phosphatase activity, YbhA showed very low phosphotransferase activity as detected by CE-MS assay using glycerol as substrate and inorganic phosphate as donor. Other phosphate donors included the monophosphates AMP, ribose-5-phosphate, and glucose-6-phosphate, whereas nucleotide di- and triphosphates could not act as donor [PMID 16889420].
   enzyme: fructose-1,6-biphosphate phosphatase, encoded by phoA (b0383); evidence: experimental
   enzyme: fructose-1,6-bisphosphatase, encoded by fbp (b4232); cofactors: Mg2+; activated by citrate, sulfate, phosphoenolpyruvate; inhibited by AMP (noncompetitive), β-D-fructose 2,6-bisphosphate (competitive), β-D-glucose 6-phosphate, phosphoenolpyruvate; Km fructose 1,6-bisphosphate 5 µM, fructose 1,6-bisphosphate 15.4 µM; kcat fructose 1,6-bisphosphate 14.6 /s; evidence: experimental, PMID 6312898, 6324777, 11825604, 4302393. Note: The enzyme shows substrate inhibition by fructose1,6-bisphosphate at concentrations above 0.05mM [PMID 6312898].  Values for kinetic parameters were shown to vary with assay protocol [PMID 17314096].
   follows step 2
2. β-D-fructofuranose 6-phosphate + ATP => H+ + ADP + fructose 1,6-bisphosphate (EC 2.7.1.11; 6PFRUCTPHOS-RXN)
   enzyme: 6-phosphofructokinase, encoded by pfkA (b3916); cofactors: Mg2+; activated by β-D-fructofuranose 6-phosphate, GDP (allosteric), ADP (allosteric); inhibited by phosphoenolpyruvate (allosteric); Km β-D-fructofuranose 6-phosphate 30 µM, ATP 60 µM; evidence: experimental, PMID 4344916, 4268865, 123852, 4229913, 149128, 1828369, 1832014, 122902, 70226. Note: Catalytic properties of phosphofructokinase were initially studied using the enzyme from E. coli B, e.g. by [PMID 14275132].  The enzyme is able to catalyze the reverse reaction, synthesis of ATP, in vitro, but not in vivo [PMID 149128, 1304907].
   enzyme: 6-phosphofructokinase, encoded by pfkB (b1723); cofactors: Mg2+; activated by PTSH-MONOMER (allosteric); inhibited by GTP, ATP (allosteric), K+, citrate, fructose 1,6-bisphosphate (competitive), phosphoenolpyruvate, phosphate; Km β-D-fructofuranose 6-phosphate 13 µM, ATP 20 µM, fructose 1,6-bisphosphate 140 µM; evidence: experimental, PMID 149128, 70226, 4268865, 18501195, 20887711, 21147773, 23823238, 28634232, 29307493. Note: The reverse reaction proceeds at ~1% of the rate of the forward reaction and is sensitive to inhibition by ATP [PMID 149128]. A graphical method has been developed for direct determination of the inhibition constants and the reaction rate constant of substrate inhibition. The method is applicable to both complete and partial types of substrate inhibition and was validated using ATP inhibition of E. coli Pfk-2 [PMID 26120509].  Mn2+ can substitute for Mg2+ as the divalent metal cofactor [PMID 20887711].  In the presence of unphosphorylated HPr, the Khalf for fructose-6-phosphate is decreased from 0.49 to 0.08 [PMID 28634232].
3. fructose 1,6-bisphosphate <=> glycerone phosphate + D-glyceraldehyde 3-phosphate (EC 4.1.2.13; F16ALDOLASE-RXN)
   enzyme: fructose-bisphosphate aldolase, encoded by fbaB (b2097); activated by citrate, 2-oxoglutarate, sn-glycerol 3-phosphate, phosphoenolpyruvate; inhibited by borohydride (irreversible), borohydride, glycerone phosphate; Km fructose 1,6-bisphosphate 20 µM; kcat fructose 1,6-bisphosphate 0.216667 /s; evidence: experimental, PMID 9531482. Note: Reduction by borohydride in the presence of fructose 1,6-bisphosphate or dihydroxyacetone phosphate irreversibly inhibits the enzyme. EDTA is not a inhibitor. Activation by several compounds tested was strongly pH-dependent. Fructose 1-phosphate is slowly cleaved and is not affected by activator compounds [PMID 348198].  The enzymes described in [PMID 4198624, 348198] refer to E. coli Crookes' strain.
   enzyme: fructose bisphosphate aldolase, encoded by fbaA (b2925); cofactors: Zn2+; activated by K+, ammonium; inhibited by Ni2+, EDTA; Km fructose 1,6-bisphosphate 240 µM; kcat fructose 1,6-bisphosphate 10.3333 /s; evidence: experimental, PMID 6996735, 8436219, 7872790, 8771208. Note: The enzymes described in [PMID 4198624, 417719] were purified from E. coli Crookes' strain.   Activation of the E. coli enzyme by NH4+ or K+ was cited in [PMID 8836102] as a personal communication.
4. glycerone phosphate <=> D-glyceraldehyde 3-phosphate (EC 5.3.1.1; TRIOSEPISOMERIZATION-RXN)
   enzyme: triose-phosphate isomerase, encoded by tpiA (b3919); inhibited by 2-phosphoglycolate (competitive); Km D-glyceraldehyde 3-phosphate 1030 µM; kcat D-glyceraldehyde 3-phosphate 8700 /s, D-glyceraldehyde 3-phosphate 9000 /s; evidence: experimental, PMID 8309937, 25068617, 9442062. Note: S-phenyl-p-toluenethiosulfonate and methyl metanethiosulfonate are not inhibitors of the E. coli enzyme [PMID 8898895].
5. D-glyceraldehyde 3-phosphate + phosphate + NAD+ <=> H+ + 1,3-bisphospho-D-glycerate + NADH (EC 1.2.1.12; GAPOXNPHOSPHN-RXN)
   enzyme: glyceraldehyde-3-phosphate dehydrogenase, encoded by gapA (b1779); activated by arsenate; inhibited by iodoacetate; Km D-glyceraldehyde 3-phosphate 890 µM, NAD+ 45 µM, phosphate 530 µM; evidence: experimental, PMID 10190977. Note: The pH optimum was 8.8 in sodium pyrophosphate buffer, and 8.0 in Tris-chloride or triethanolamine-chloride buffer [PMID 4326214]. The enzyme shows esterase activity with p-nitrophenyl acetate as substrate. The esterase activity is inhibited by AMP, ADP and ATP [PMID 4326214].  The enzyme is inhibited by various dihydropyrazine derivatives and the inhibition can be reversed by several sulfhydryl compounds [PMID 20190396].
   follows step 3
6. 1,3-bisphospho-D-glycerate + ADP <=> 3-phospho-D-glycerate + ATP (EC 2.7.2.3; PHOSGLYPHOS-RXN)
   enzyme: phosphoglycerate kinase, encoded by pgk (b2926); cofactors: Mg2+; activated by 3-phospho-D-glycerate, ATP; evidence: experimental, PMID 4932978, 367367. Note: MgATP is the phosphate donor in for 3-phospho-D-glycerate [PMID 367367].
7. 3-phospho-D-glycerate <=> 2-phospho-D-glycerate (EC 5.4.2.11; RXN-15513)
   enzyme: phosphoglycerate mutase, encoded by gpmA (b0755); cofactors: 2,3-diphospho-D-glycerate; inhibited by vanadate, K+, phosphate; Km 2-phospho-D-glycerate 190 µM, 3-phospho-D-glycerate 200 µM; kcat 3-phospho-D-glycerate 330 /s, 2-phospho-D-glycerate 220 /s; evidence: experimental, PMID 10437801, 21187861, 4932978, 22978366. Note: The kcat and Km values in the forward and reverse directions have been measured [PMID 10437801].
8. 3-phospho-D-glycerate <=> 2-phospho-D-glycerate (EC 5.4.2.12; 3PGAREARR-RXN)
   enzyme: 2,3-bisphosphoglycerate-independent phosphoglycerate mutase, encoded by gpmM (b3612); cofactors: Mn2+; Km 2-phospho-D-glycerate 97 µM, 3-phospho-D-glycerate 210 µM; evidence: experimental, PMID 4932978, 10437801, 21187861. Note: The kcat and Km values in the forward and reverse directions have been measured [PMID 10437801].
   follows step 6
9. 2-phospho-D-glycerate <=> phosphoenolpyruvate + H2O (EC 4.2.1.11; 2PGADEHYDRAT-RXN)
   enzyme: enolase, encoded by eno (b2779); cofactors: Mg2+; inhibited by fluoride; Km 2-phospho-D-glycerate 100 µM; evidence: experimental, PMID 11676541. Note: The data from [PMID 4942326] are for the E. coli B enzyme. Fluoride inhibition occurs in the presence of phosphate. EDTA caused an irreversible loss of enolase activity, suggesting destabilization of the enzyme in the absence of Mg2+ [PMID 4942326].
   follows step 7
10. H+ + ADP + phosphoenolpyruvate => pyruvate + ATP (EC 2.7.1.40; PEPDEPHOS-RXN)
   enzyme: pyruvate kinase, encoded by pykA (b1854); cofactors: K+, Mg2+; activated by D-ribose 5-phosphate, AMP (allosteric), D-glucose 6-phosphate; inhibited by phosphate (noncompetitive); Km ADP 170 µM, phosphoenolpyruvate 100 µM; evidence: experimental, PMID 4890755, 122902, 193572. Note: The data from [PMID 173700] are for E. coli B.
   enzyme: pyruvate kinase, encoded by pykF (b1676); cofactors: K+, Mg2+; activated by PTSH-MONOMER (allosteric), Ca2+, fructose 1,6-bisphosphate (allosteric); inhibited by ATP, succinyl-CoA, GTP, Ca2+; evidence: experimental, PMID 4588693, 10751408. Note: The enzyme requires both divalent (Mg2+, Mn2+) and monovalent (K+) cations. The 5'-diphosphates of guanosine, inosine, uridine and cytidine can also serve as phospho acceptors [PMID 2379684, 4588693].
   follows step 11
11. H2O + pyruvate + ATP <=> 2 H+ + phosphate + phosphoenolpyruvate + AMP (EC 2.7.9.2; PEPSYNTH-RXN)
   enzyme: phosphoenolpyruvate synthetase, encoded by ppsA (b1702); cofactors: Mg2+; inhibited by p-hydroxymercuribenzoate, phosphoenolpyruvate, oxalate, 2-oxoglutarate, ADP, fluoride, AMP, oxaloacetate; Km phosphate 10400 µM, pyruvate 83 µM, ATP 28 µM; evidence: experimental, PMID 5322808, 4383555, 4383554, 2986676, 4572512, 4572511, 4319237, 4860971. Note: Only the enzyme from E. coli B has been biochemically characterized [PMID 2986676, 5322808, 4383554, 4572511, 4572512, 4319237, 4319238, 16880, 4293109, 4860971]. The sequences of the E. coli B and K-12 enzymes are 99% identical.  The pH optimum in vitro is 8.4 in the PEP forming direction. At pH 6.8 pyruvate is formed [PMID 4293109]. The enzyme utilized 3-fluoropyruvate, but at a much slower rate.

Genes (22): glpX, yggF, ybhA, phoA, fbp, pfkA, pfkB, fbaB, fbaA, tpiA, gapA, pgk, gpmA, gpmM, eno, pykA, pykF, ppsA, yigL, yidA, hxpA, ybiV

Identifier: PWY-5484
Pathway class: Glycolysis
Part of: superpathway of hexitol degradation (bacteria)
Linked pathways: β-D-fructofuranose 6-phosphate -> D-allose degradation -> D-mannose degradation I -> D-sorbitol degradation II; phosphoenolpyruvate -> mixed acid fermentation; pyruvate -> pyruvate decarboxylation to acetyl CoA I -> superpathway of glyoxylate bypass and TCA -> Amino Acids Biosynthesis; β-D-glucose 6-phosphate -> pentose phosphate pathway -> an [HPr protein]-Nπ-phospho-L-histidine [in] + D-glucopyranose [out] => D-glucopyranose 6-phosphate [in] + an [HPr]-L-histidine [in]

Summary:
General Background

Glycolysis, which was first studied as a pathway for the utilization of glucose, is one of the components of central metabolism, the other two being the pentose phosphate pathway and the TCA cycle. As such, its functioning is essential under all conditions of growth because it produces six (β-D-glucose 6-phosphate, β-D-fructofuranose 6-phosphate, glycerone phosphate, 3-phospho-D-glycerate, phosphoenolpyruvate, and pyruvate) of the 13 precursor metabolites that are the starting materials for the biosynthesis of building blocks for macromolecules and other needed small molecules. Glycolysis can be found, if at least in part, in almost all organisms.

Glycolysis has evolved to fulfill two essential functions:

i) it oxidizes hexoses to generate ATP, reductants and pyruvate, and

ii) being an amphibolic pathway (pathway that involves both catabolism and anabolism), it can reversibly produce hexoses from various low-molecular weight molecules.

Because various degradation pathways feed into glycolysis at many different points, glycolysis or portions of it run in the forward or reverse direction, depending on the carbon source being utilized, in order to satisfy the cell's need for precursor metabolites and energy. This switching of direction is possible because all but two of the enzymatic reactions comprising glycolysis are reversible, and the conversions catalyzed by the two exceptions are rendered functionally reversible by other enzymes (fructose-1,6-bisphosphatase and phosphoenolpyruvate synthetase) that catalyze different irreversible reactions flowing in the opposite direction.

About This Pathway

The standard glycolysis pathway (glycolysis I (from glucose 6-phosphate)) depicts the sugar input into the pathway as glucose. However, the glycolysis pathway is utilized for the degradation of many different types of sugars.

This partial depiction of the glycolysis pathway is used with substrates other than glucose, such as D-allose, L-sorbose, D-mannitol, D-sorbitol, D-mannose and sucrose, which are processed into β-D-fructofuranose 6-phosphate. D-fructose-6-phosphate enters glycolysis and is processed to the end product pyruvate, which is often fermented further into fermentation products such as ethanol, lactate and acetate.
